A mathematical model (Saccharomyces cerevisiae)

Compartments: univ (size 1) GO:0005623

Species
- P: initial 10; GO:0003675

Reactions
1. ___r1: (nothing) => P
   rate = ks * (k0 + (dspspkd / ka)^h) / (1 + (dspspkd / ka)^h)
2. ___r2: P => (nothing)
   rate = __RATE__ * P
   with __RATE__ = 0.1

Rules and equations
- dspksp = Ksp / 2 * (1 + (s + P * univ) / Ksp - ((1 + (s + P * univ) / Ksp)^2 - 4 * s * P * univ / Ksp^2)^0.5)
- dspspkd = Kd / 2 * (1 + 2 * dspksp / Kd - ((1 + 2 * dspksp / Kd)^2 - 4 * dspksp^2 / Kd^2)^0.5)

Parameters
Kd = 1e-05; Ksp = 0.001; h = 2; k0 = 0.1; ka = 40; ks = 10; ku = 0.1; s = 1000

This is Ratushny2012_SPF (BioModels BIOMD0000000418).

Organism: Saccharomyces cerevisiae
Publication: PMID 22531117
Annotated as: GO:0006355

This model is from the article:
Asymmetric positive feedback loops reliably control biological responses
Alexander V Ratushny, Ramsey A Saleem, Katherine Sitko, Stephen A Ramsey & John D Aitchison Mol Syst Biol. 2012 Apr 24;8:577. 22531117 ,
Abstract:
Positive feedback is a common mechanism enabling biological systems to respond to stimuli in a switch-like manner. Such systems are often characterized by the requisite formation of a heterodimer where only one of the pair is subject to feedback. This ASymmetric Self-UpREgulation (ASSURE) motif is central to many biological systems, including cholesterol homeostasis (LXRα/RXRα), adipocyte differentiation (PPARγ/RXRα), development and differentiation (RAR/RXR), myogenesis (MyoD/E12) and cellular antiviral defense (IRF3/IRF7). To understand why this motif is so prevalent, we examined its properties in an evolutionarily conserved transcriptional regulatory network in yeast (Oaf1p/Pip2p). We demonstrate that the asymmetry in positive feedback confers a competitive advantage and allows the system to robustly increase its responsiveness while precisely tuning the response to a consistent level in the presence of varying stimuli. This study reveals evolutionary advantages for the ASSURE motif, and mechanisms for control, that are relevant to pharmacologic intervention and synthetic biology applications.